SenX3-RegX3, an Important Two-Component System, Regulates Strain Growth and Butenyl-spinosyn Biosynthesis in Saccharopolyspora pogona
SenX3-RegX3, an Important Two-Component System, Regulates Strain Growth and Butenyl-spinosyn Biosynthesis in Saccharopolyspora pogona. Jie Rang, et al. iScience. 2020 Aug 21;23(8):101398. PMC7414002, F6

Effect of regX3 Deletion on Primary Metabolism in S. pogona.This regulatory network is based on the analysis of differentially expressed proteins and metabolites associated with glucose transport, glycolysis, the pentose phosphate pathway, the TCA cycle, and fatty acid degradation. Reactions are reported according to KEGG metabolic pathway databases. Triangle represents a change in protein abundance, and arrow represents a change in metabolite abundance.
